MNXR149672: reaction in the MetaNetX namespace

Reaction: formaldehyde (MNXM1364673) + an oxidized flavin (MNXM729100) + (S)-nornicotine (MNXM738480) + H2O (WATER) = (S)-nicotine (MNXM727560) + a reduced flavin (MNXM728238) + O2 (MNXM735438)
Not balanced or not checked.
Compounds:
- formaldehyde (MNXM1364673; chebi:16842), CH2O, charge 0, SMILES [H]C([H])=O
- an oxidized flavin (MNXM729100; chebi:60531), C12H8N4O2*, charge -1, SMILES [*]N1C2=CC(C)=C(C)C=C2N=C2C(=O)[N-]C(=O)N=C21
- (S)-nornicotine (MNXM738480; chebi:190184), C9H13N2, charge 1, SMILES C1=CC([C@@H]2CCC[NH2+]2)=CN=C1
- H2O (WATER; mnx:WATER), H2O, charge 0, SMILES [H]O[H]
- (S)-nicotine (MNXM727560; chebi:59806), C10H15N2, charge 1, SMILES C[NH+]1CCC[C@H]1C1=CN=CC=C1
- a reduced flavin (MNXM728238; chebi:62787), C12H11N4O2*, charge 0, SMILES [*]N1C2=CC(C)=C(C)C=C2NC2=C1NC(=O)NC2=O
- O2 (MNXM735438; chebi:15379), O2, charge 0, SMILES O=O
EC numbers: 1.14.14

The same reaction in each source database:
- MetaCyc RXN-8248: (S)-nicotine + a reduced [NADPH-hemoprotein reductase] + dioxygen => (S)-nornicotine + an oxidized [NADPH-hemoprotein reductase] + H2O + formaldehyde
